SORCS3 (sortilin-related VPS10 domain containing receptor 3)
Signalling relations curated in SPIKE. Organism: Homo sapiens.

- Interacts with: NGF [PMID 15710408]